conserved hypothetical protein (PA0875)

Organism: Pseudomonas aeruginosa PAO1
Location: Cytoplasmic Membrane
General function: transport